MNXR135496: alpha-Pinene dehydrogenase

Reaction: AH2 + (1S,5S)-alpha-pinene = A + Myrtenol + H2O
Not balanced or not checked.
EC numbers: 1.14.-.-

The same reaction in each source database:
- ModelSEED rxn07105 (alpha-Pinene dehydrogenase; R06401): alpha-Pinene + AH2 = H2O + Myrtenol + A
- ModelSEED rxn15609 (alpha-Pinene dehydrogenase; R06401): alpha-Pinene + AH2 = H2O + Myrtenol + A
